A KEGG ortholog group

[Pathways]
Spliceosome (map03040)

[Functional classification]
KEGG Orthology (KO) > Brite Hierarchies > Protein families: genetic information processing > Spliceosome
Spliceosome > Common components > Common spliceosomal components > hnRNP proteins

This ortholog is heterogeneous nuclear ribonucleoprotein M.
KEGG ortholog K12887
Symbol: HNRNPM

[Genes in model organisms]
Homo sapiens (human): HNRNPM
Mus musculus (house mouse): Hnrnpm
Rattus norvegicus (rat): Hnrnpm
Danio rerio (zebrafish): hnrnpm

[References]
Bajenova OV et al. Heterogeneous RNA-binding protein M4 is a receptor for carcinoembryonic antigen in Kupffer cells. J Biol Chem 276:31067-73 (2001) PMID:11406629
